Glycan: nLc4
KEGG glycan G02952
Also called: (Gal)2 (Glc)1 (GlcNAc)1 (Neu5Gc)1

Properties
  Mass: 1014.9
  Composition: (Gal)2 (Glc)1 (GlcNAc)1 (Neu5Gc)1

Cross-references
  CCSD
  GlyTouCan: G81149TB
  JCGGDB: JCGG-STR009857

References
  Masuda H et al. Substitution of amino acid residue in influenza A virus hemagglutinin affects recognition of sialyl-oligosaccharides containing N-glycolylneuraminic acid. FEBS Lett 464:71-4 (1999) PMID:10611486
